Curated chemical-gene interactions, Comparative Toxicogenomics Database
Organism: Rattus norvegicus

The compound results in decreased expression of mRNA:
- Chrm1, Chrm2, Chrm3 (PMID 16843632)

The compound results in decreased expression of protein:
- Chrm1, Chrm2 (PMID 16843632)

The compound results in increased expression of mRNA:
- Chrm4, Rest (PMID 16843632)

Effects on cell and tissue processes:
- the compound results in increased positive regulation of eosinophil activation, in Motor Cortex (PMID 16843632)
- the compound results in increased positive regulation of necrotic cell death, in Motor Cortex (PMID 16843632)

Compound: Sparteine (MeSH D013034)
